A KEGG ortholog group

Reactions catalysed:
* (S)-2,3-Epoxysqualene <=> Parkeol (R09907)

Pathways:
* Sesquiterpenoid and triterpenoid biosynthesis (map00909)

Functional classification:
* Enzymes > 5. Isomerases > 5.4  Intramolecular transferases > 5.4.99  Transferring other groups > 5.4.99.47  this ortholog

The ortholog described above: parkeol synthase
KEGG ortholog K19010
Symbol: OSC2
EC: 5.4.99.47

Genes in model organisms:
* Oryza sativa japonica (Japanese rice): OsJ_33246

References:
* Ito R et al. Triterpene cyclases from Oryza sativa L.: cycloartenol, parkeol and achilleol B synthases. Org Lett 13:2678-81 (2011) doi:10.1021/ol200777d
